D-Alanine metabolism in Nitrosomonas europaea
Subsystem of Canto-Encalada2022-FBA of simultaneous degradation of ammonia and pollutants (BioModels BIOMD0000001061), a genome-scale metabolic model of Nitrosomonas europaea. It holds 2 reactions and 2 genes.
The model assigns no subsystems; reactions are grouped by the KEGG pathway of their KEGG reaction, so a group may be only a fragment of its pathway.

- L-Alanine ⇌ D-Alanine in the cytosol. Alanine racemase (EC 5.1.1.1), encoded by ALW85_RS07420. Rhea 20249, 20250; KEGG R00401; MetaNetX MNXR95693.
- 2 D-Alanine + ATP ⇌ ADP + D-Alanyl-D-alanine + H+ + Phosphate in the cytosol. D-alanine-D-alanine ligase (reversible) (EC 6.3.2.4), encoded by ALW85_RS05185. Rhea 11224, 11225; KEGG R01150; MetaNetX MNXR95678.